Automatic matches of the figure's words to Homo sapiens gene names (unchecked): ARF5, CTRL, EBF2, EBF1, ETF1, ZFP36L2

Caption: a KEGG enrichment analysis of sex-associated DEGs underlines the phytohormone signal transduction in male flowers when compared to female ones. Auxin-related TIR1/AFBs signaling transduction: auxin was transported by membrane-bound carrier AUX (CpAUX1 encoding) and bound to receptor TIR/AFBs (CpTIR1 encoding). ① Complex containing TIR/AFBs triggered subsequently ubiquitin-mediated proteolysis of AUX/IAA by recruiting proteasome; ② Aux/IAA degradation alleviates the transcript repression of ARF5 gene CpARF5. In the last step, ARF5 bound the DNA elements and promoted the transcription of IAA gene (CpIAA4 and CpIAA6). Ub in yellow circles indicate the degradation of target proteins via the ubiquitin proteasome pathway. b Volcano diagram showing the DEGs in spring male flowers when compared with the spring female counterparts. Each dot represents individual DEG, the red and blue dots indicate upregulated and downregulated sex-associated DEGs in male flowers, respectively; gray dots represent DEGs excluding sex-associated DEGs. Plotted −log10 (P value of DEGs) on the vertical y-axis against log2 (fold-changes of DEGs) on the horizontal x-axis. Eleven sex-associated DEGs involved in phytohormone signal transduction were marked as green labels, and nine sex-associated DEGs with identical methylation variances were marked as black labels. CpARR5 is earmarked by rectangle as the only phytohormone signal-responsive DEG associated with a hypomethylated methylation variance. Nine other DEGs were CpACP4 (encoding acyl carrier protein 4, two CsDMC in third introns and three CsDMCs in downstream region), CpAPE2 (encoding chloroplast triose phosphate/3-phosphoglycerate translocator, five CsDMCs in promoter), CpGsSRK (encoding G-type lectin S-receptor-like serine/threonine-protein kinase, one CsDMCs in downstream), CpMAGL4 (encoding alpha/beta-Hydrolases superfamily protein, four CsDMCs in third introns and three CsDMCs in downstream), Cp NB-ARC (encoding NB-ARC domain-containing disease resistance protein, three CsDMCs in promoter), CpSBT3.3 (encoding Subtilase family protein, one CsDMCs in fourth exon), CpTFIID (encoding Transcription initiation factor TFIID subunit 8, one CsDMCs in first exon), CpTLC (encoding TRAM, LAG1 and CLN8 lipid-sensing domain-containing protein, one CsDMCs in promoter and one CsDMCs in downstream), CpUNC (encoding uncharacterized conserved protein, one CsDMCs in downstream). For related CsDMCs genomic positions, see Supplementary Table
Paper: DNA methylome and transcriptome landscapes revealed differential characteristics of dioecious flowers in papaya. Ping Zhou, et al. Hortic Res. 2020;7:81. PMC7261803, Fig. 4
Pathway figure: DNA methylome and transcriptome landscapes revealed differential characteristics of dioecious flowers in papaya
